References for The Ca2+ Channel Auxiliary Subunit α2δ Types 1-4 (CCA-α2δ) Family (TC 8.A.18)
============================================================

Baeza-Richer, C., E. Arroyo-Pardo, R. Blanco-Rojo, L. Toxqui, A. Remacha, M.P. Vaquero, and A.M. López-Parra. (2015). Genetic contribution to iron status: SNPs related to iron deficiency anaemia and fine mapping of CACNA2D3 calcium channel subunit. Blood Cells Mol Dis 55: 273-280.
Calderon-Rivera A., Andrade A., Hernandez-Hernandez O., Gonzalez-Ramirez R., Sandoval A., Rivera M., Gomora JC. and Felix R. (2012). Identification of a disulfide bridge essential for structure and function of the voltage-gated Ca(2+) channel alpha(2)delta-1 auxiliary subunit. Cell Calcium. 51(1):22-30.
Celli, R., I. Santolini, M. Guiducci, G. van Luijtelaar, P. Parisi, P. Striano, R. Gradini, G. Battaglia, R.T. Ngomba, and F. Nicoletti. (2017). The Α2δ Subunit and Absence Epilepsy: Beyond Calcium Channels? Curr Neuropharmacol. [Epub: Ahead of Print]
Cottrell, G.S., C.H. Soubrane, J.A. Hounshell, H. Lin, V. Owenson, M. Rigby, P.J. Cox, B.S. Barker, M. Ottolini, S. Ince, C.C. Bauer, E. Perez-Reyes, M.K. Patel, E.B. Stevens, and G.J. Stephens. (2018). CACHD1 is an α2δ-like protein that modulates Ca3 voltage-gated calcium channel activity. J. Neurosci. [Epub: Ahead of Print]
Dolphin, A.C., C.N. Wyatt, J. Richards, R.E. Beattie, P. Craig, J.H. Lee, L.L. Cribbs, S.G. Volsen, and E. Perez-Reyes. (1999). The effect of α2δ and other accessory subunits on expression and properties of the calcium channel α1γ. J. Physiol. 519: 35-45.
Fernández-Gallardo, M., A. Corzo-Lopez, D. Muñoz-Herrera, M. Leyva-Leyva, R. González-Ramírez, A. Sandoval, R. Delgado-Lezama, E. Monjaraz, and R. Felix. (2022). Role of the Ca2+ channel α2δ-1 auxiliary subunit in proliferation and migration of human glioblastoma cells. PLoS One 17: e0279186.
Gurnett, C.A., M. De Waard, and K.P. Campbell. (1996). Dual function of the voltage-dependent Ca2+ channel α2δ-subunit in current stimulation and subunit interaction. Neuron 16: 431-440.
Gurnett, C.A., R. Felix, and K.P. Campbell. (1997). Extracellular interaction of the voltage-dependent Ca2+ channel α2δ- and α1-subunits. J. Biol. Chem. 272: 18508-18512.
Isom, L.L., D.S. Ragsdale, K.S. De Jongh, R.E. Westenbroek, B.R. Reber, T. Scheuer, and W.A. Catterall. (1995). Structure and function of the β2 subunit of brain sodium channels, a transmembrane glycoprotein with a CAM motif. Cell 83: 433-442.
Kerov, V., J.G. Laird, M.L. Joiner, S. Knecht, D. Soh, J. Hagen, S.H. Gardner, W. Gutierrez, T. Yoshimatsu, S. Bhattarai, T. Puthussery, N.O. Artemyev, A.V. Drack, R.O. Wong, S.A. Baker, and A. Lee. (2018). αδ-4 Is Required for the Molecular and Structural Organization of Rod and Cone Photoreceptor Synapses. J. Neurosci. 38: 6145-6160.
Kim, H.L., H. Kim, P. Lee, R.G. King, and H. Chin. (1992). Rat brain expresses an alternatively spliced form of the dihydropyridine-sensitive L-type calcium channel α2-subunit. Proc. Natl. Acad. Sci. USA 89: 3251-3255.
Page, K.M., V.M. Gumerov, S. Dahimene, I.B. Zhulin, and A.C. Dolphin. (2023). The importance of cache domains in αδ proteins and the basis for their gabapentinoid selectivity. Channels (Austin) 17: 2167563.
Peng, C., L. Li, M.D. Zhang, C. Bengtsson Gonzales, M. Parisien, I. Belfer, D. Usoskin, H. Abdo, A. Furlan, M. Häring, F. Lallemend, T. Harkany, L. Diatchenko, T. Hökfelt, J. Hjerling-Leffler, and P. Ernfors. (2017). miR-183 cluster scales mechanical pain sensitivity by regulating basal and neuropathic pain genes. Science 356: 1168-1171.
Song L., Espinoza-Fuenzalida IA., Etheridge S., Jones OT. and Fitzgerald EM. (201). The R-Domain: Identification of an N-terminal Region of the alpha2delta-1 Subunit Which is Necessary and Sufficient for its Effects on Cav2.2 Calcium Currents. Curr Mol Pharmacol. 8(2):169-79.
Song, X., W. Zhang, S. Jia, S. Wang, G. Wang, F. Xiong, and H. Li. (2021). Differential Proteomics Analysis of the Subcutaneous Connective Tissues in Alcian Blue Tracks along Conception Vessel and Adjacent Nonmeridian in Rats. Evid Based Complement Alternat Med 2021: 5550694.
Tuluc, P., T. Theiner, N. Jacobo-Piqueras, and S.M. Geisler. (2021). Role of High Voltage-Gated Ca Channel Subunits in Pancreatic β-Cell Insulin Release. From Structure to Function. Cells 10:.
Zhang, J., L. Wu, Z. Li, and G. Fu. (2017). miR-1231 exacerbates arrhythmia by targeting calciumchannel gene in myocardial infarction. Am J Transl Res 9: 1822-1833.